EC 1.14.13.39, nitric-oxide synthase (SABIO-RK enzyme)
Other names: NADPH-diaphorase; L-arginine,NADPH:oxygen oxidoreductase (nitric-oxide-forming); nitric oxide synthetase; endothelium-derived relaxation factor-forming enzyme; endothelium-derived relaxing factor synthase; NO synthase
Class: Oxidoreductases > Acting on paired donors with incorporation of molecular oxygen > With NADH or NADPH as one donor, and incorporation of one atom of oxygen

Reactions measured:
- H+ + NADPH + O2 + 2 N-(omega)-Hydroxyarginine <-> NADP+ + 2 L-Citrulline + 2 Nitric oxide
- H+ + L-Arginine + NADPH + O2 <-> NADP+ + L-Citrulline + Nitric oxide
- H+ + L-Arginine + NADPH + O2 <-> H2O + NADP+ + N-(omega)-Hydroxyarginine
- NADH + 2 Hexacyanoferrate(III) <-> NAD+ + H+ + 2 Hexacyanoferrate(II)
- NADPH + 2 Hexacyanoferrate(III) <-> H+ + NADP+ + 2 Hexacyanoferrate(II)